RHEA:34947: (Z)-3-aminoacrylate + H2O + H(+) = 3-oxopropanoate + NH4(+)

Participants:
- (Z)-3-aminoacrylate: CHEBI:59894; formula C3H4NO2, charge -1; SMILES N/C=C\C(=O)[O-]
- H2O [water]: CHEBI:15377; formula H2O, charge 0; SMILES O
- H(+) [hydron]: CHEBI:15378; formula H, charge 1; SMILES [H+]
- 3-oxopropanoate: CHEBI:33190; formula C3H3O3, charge -1; SMILES O=CCC(=O)[O-]
- NH4(+) [ammonium]: CHEBI:28938; formula H4N, charge 1; SMILES [NH4+]
Reaction SMILES (left to right): N/C=C\C(=O)[O-].[H]O[H].[H+]>>[H]C(=O)CC(=O)[O-].[H][N+]([H])([H])[H]
Status: approved, chemically balanced.
Cross-references: EcoCyc RXN0-6452; MetaCyc RXN0-6452; KEGG R09983
Comment: This reaction can occur spontaneously.

Enzymes curated in Swiss-Prot (63 proteins, 63 organisms):
- Escherichia coli (strain K12): rutC, 3-aminoacrylate deaminase RutC (P0AFQ5; experimental; PMID:33839153)
- Acinetobacter baylyi (strain ATCC 33305 / BD413 / ADP1): rutC, 3-aminoacrylate deaminase RutC (Q6FFZ5; by sequence model)
- Agrobacterium fabrum (strain C58 / ATCC 33970) (Agrobacterium tumefaciens (strain C58)): rutC, 3-aminoacrylate deaminase RutC (Q7CWX2; by sequence model)
- Azorhizobium caulinodans (strain ATCC 43989 / DSM 5975 / JCM 20966 / LMG 6465 / NBRC 14845 / NCIMB 13405 / ORS 571): rutC, 3-aminoacrylate deaminase RutC (A8IAD2; by sequence model)
- Caulobacter segnis (strain ATCC 21756 / DSM 7131 / JCM 7823 / NBRC 15250 / LMG 17158 / TK0059) (Mycoplana segnis): rutC, 3-aminoacrylate deaminase RutC (D5VGV2; by sequence model)
- Caulobacter sp. (strain K31): rutC, 3-aminoacrylate deaminase RutC (B0SW61; by sequence model)
- Caulobacter vibrioides (strain ATCC 19089 / CIP 103742 / CB 15) (Caulobacter crescentus): rutC, 3-aminoacrylate deaminase RutC (Q9A4N4; by sequence model)
- Caulobacter vibrioides (strain NA1000 / CB15N) (Caulobacter crescentus): rutC, 3-aminoacrylate deaminase RutC (B8H1Q2; by sequence model)
- Cronobacter sakazakii (strain ATCC BAA-894) (Enterobacter sakazakii): rutC, 3-aminoacrylate deaminase RutC (A7ME54; by sequence model)
- Cronobacter turicensis (strain DSM 18703 / CCUG 55852 / LMG 23827 / z3032): rutC, 3-aminoacrylate deaminase RutC (C9Y0S5; by sequence model)
- Enterobacter cloacae subsp. cloacae (strain ATCC 13047 / DSM 30054 / NBRC 13535 / NCTC 10005 / WDCM 00083 / NCDC 279-56): rutC, 3-aminoacrylate deaminase RutC (D5CE34; by sequence model)
- Enterobacter sp. (strain 638): rutC, 3-aminoacrylate deaminase RutC (A4W923; by sequence model)
- Escherichia coli (strain 55989 / EAEC): rutC, 3-aminoacrylate deaminase RutC (B7LFC0; by sequence model)
- Escherichia coli (strain ATCC 33849 / DSM 4235 / NCIMB 12045 / K12 / DH1): rutC, 3-aminoacrylate deaminase RutC (C9QZ66; by sequence model)
- Escherichia coli (strain ATCC 8739 / DSM 1576 / NBRC 3972 / NCIMB 8545 / WDCM 00012 / Crooks): rutC, 3-aminoacrylate deaminase RutC (B1IV87; by sequence model)
- Escherichia coli (strain B / BL21-DE3): rutC, 3-aminoacrylate deaminase RutC (C6EHJ7; by sequence model)
- Escherichia coli (strain B / REL606): rutC, 3-aminoacrylate deaminase RutC (C6UFC1; by sequence model)
- Escherichia coli (strain K12 / DH10B): rutC, 3-aminoacrylate deaminase RutC (B1X9D1; by sequence model)
- Escherichia coli (strain K12 / MC4100 / BW2952): rutC, 3-aminoacrylate deaminase RutC (C4ZQD8; by sequence model)
- Escherichia coli (strain SE11): rutC, 3-aminoacrylate deaminase RutC (B6I986; by sequence model)
- Escherichia coli (strain SMS-3-5 / SECEC): rutC, 3-aminoacrylate deaminase RutC (B1LIZ5; by sequence model)
- Escherichia coli (strain UTI89 / UPEC): rutC, 3-aminoacrylate deaminase RutC (Q1RDK7; by sequence model)
- Escherichia coli O103:H2 (strain 12009 / EHEC): rutC, 3-aminoacrylate deaminase RutC (C8U5H2; by sequence model)
- Escherichia coli O111:H- (strain 11128 / EHEC): rutC, 3-aminoacrylate deaminase RutC (C8UMM6; by sequence model)
- Escherichia coli O127:H6 (strain E2348/69 / EPEC): rutC, 3-aminoacrylate deaminase RutC (B7UNZ3; by sequence model)
- Escherichia coli O139:H28 (strain E24377A / ETEC): rutC, 3-aminoacrylate deaminase RutC (A7ZKB5; by sequence model)
- Escherichia coli O150:H5 (strain SE15): rutC, 3-aminoacrylate deaminase RutC (D2NGI7; by sequence model)
- Escherichia coli O157:H7: rutC, 3-aminoacrylate deaminase RutC (Q8XAU5; by sequence model)
- Escherichia coli O17:K52:H18 (strain UMN026 / ExPEC): rutC, 3-aminoacrylate deaminase RutC (B7N3G6; by sequence model)
- Escherichia coli O18:K1:H7 (strain IHE3034 / ExPEC): rutC, 3-aminoacrylate deaminase RutC (D5CZH0; by sequence model)
- Escherichia coli O1:K1 / APEC: rutC, 3-aminoacrylate deaminase RutC (A1A9R5; by sequence model)
- Escherichia coli O26:H11 (strain 11368 / EHEC): rutC, 3-aminoacrylate deaminase RutC (C8TNC0; by sequence model)
- Escherichia coli O44:H18 (strain 042 / EAEC): rutC, 3-aminoacrylate deaminase RutC (D3H123; by sequence model)
- Escherichia coli O45:K1 (strain S88 / ExPEC): rutC, 3-aminoacrylate deaminase RutC (B7MIF7; by sequence model)
- Escherichia coli O55:H7 (strain CB9615 / EPEC): rutC, 3-aminoacrylate deaminase RutC (D3QPK3; by sequence model)
- Escherichia coli O6:H1 (strain CFT073 / ATCC 700928 / UPEC): rutC, 3-aminoacrylate deaminase RutC (P0AFQ6; by sequence model)
- Escherichia coli O6:K15:H31 (strain 536 / UPEC): rutC, 3-aminoacrylate deaminase RutC (Q0TJ57; by sequence model)
- Escherichia coli O7:K1 (strain IAI39 / ExPEC): rutC, 3-aminoacrylate deaminase RutC (B7NLB6; by sequence model)
- Escherichia coli O8 (strain IAI1): rutC, 3-aminoacrylate deaminase RutC (B7M8Z5; by sequence model)
- Escherichia coli O81 (strain ED1a): rutC, 3-aminoacrylate deaminase RutC (B7MTF3; by sequence model)
- Escherichia coli O9:H4 (strain HS): rutC, 3-aminoacrylate deaminase RutC (A7ZYW5; by sequence model)
- Haliangium ochraceum (strain DSM 14365 / JCM 11303 / SMP-2): rutC, 3-aminoacrylate deaminase RutC (D0LI57; by sequence model)
- Klebsiella pneumoniae subsp. pneumoniae (strain ATCC 700721 / MGH 78578): rutC, 3-aminoacrylate deaminase RutC (A6T7A0; by sequence model)
- Klebsiella variicola (strain 342) (Klebsiella pneumoniae): rutC, 3-aminoacrylate deaminase RutC (B5XXN2; by sequence model)
- Klebsiella variicola (strain At-22): rutC, 3-aminoacrylate deaminase RutC (D3RKL2; by sequence model)
- Methylobacterium radiotolerans (strain ATCC 27329 / DSM 1819 / JCM 2831 / NBRC 15690 / NCIMB 10815 / 0-1): rutC, 3-aminoacrylate deaminase RutC (B1M5I6; by sequence model)
- Methylorubrum extorquens (strain ATCC 14718 / DSM 1338 / JCM 2805 / NCIMB 9133 / AM1) (Methylobacterium extorquens): rutC, 3-aminoacrylate deaminase RutC (C5B0U7; by sequence model)
- Methylorubrum extorquens (strain CM4 / NCIMB 13688) (Methylobacterium extorquens): rutC, 3-aminoacrylate deaminase RutC (B7KWT5; by sequence model)
- Methylorubrum extorquens (strain DSM 6343 / CIP 106787 / DM4) (Methylobacterium extorquens): rutC, 3-aminoacrylate deaminase RutC (C7CM34; by sequence model)
- Methylorubrum extorquens (strain PA1) (Methylobacterium extorquens): rutC, 3-aminoacrylate deaminase RutC (A9W3H9; by sequence model)
- Methylorubrum populi (strain ATCC BAA-705 / NCIMB 13946 / BJ001) (Methylobacterium populi): rutC, 3-aminoacrylate deaminase RutC (B1ZB17; by sequence model)
- Pantoea ananatis (strain LMG 20103): rutC, 3-aminoacrylate deaminase RutC (D4GEU6; by sequence model)
- Pseudomonas savastanoi pv. phaseolicola (strain 1448A / Race 6) (Pseudomonas syringae pv. phaseolicola (strain 1448A / Race 6)): rutC, 3-aminoacrylate deaminase RutC (Q48MQ6; by sequence model)
- Pseudomonas syringae pv. syringae (strain B728a): rutC, 3-aminoacrylate deaminase RutC (Q4ZXR9; by sequence model)
- Rhizobium rhizogenes (strain K84 / ATCC BAA-868) (Agrobacterium radiobacter): rutC, 3-aminoacrylate deaminase RutC (B9JLT7; by sequence model)
- Serratia proteamaculans (strain 568): rutC, 3-aminoacrylate deaminase RutC (A8GCT4; by sequence model)
- Shigella dysenteriae serotype 1 (strain Sd197): rutC, 3-aminoacrylate deaminase RutC (Q32HQ1; by sequence model)
- Shigella flexneri: rutC, 3-aminoacrylate deaminase RutC (Q83LK7; by sequence model)
- Shigella flexneri serotype 5b (strain 8401): rutC, 3-aminoacrylate deaminase RutC (Q0T624; by sequence model)
- Shigella flexneri serotype X (strain 2002017): rutC, 3-aminoacrylate deaminase RutC (D2AC41; by sequence model)
- Stutzerimonas stutzeri (strain A1501) (Pseudomonas stutzeri): rutC, 3-aminoacrylate deaminase RutC (A4VQH6; by sequence model)
- Variovorax paradoxus (strain S110): rutC, 3-aminoacrylate deaminase RutC (C5CN81; by sequence model)
- Yersinia enterocolitica serotype O:8 / biotype 1B (strain NCTC 13174 / 8081): rutC, 3-aminoacrylate deaminase RutC (A1JMX4; by sequence model)

Literature: PMID:33839153, PMID:20400551
